EC 6.1.1.16: cysteine-tRNA ligase (BRENDA) (part 2 of 3)
Reaction: ATP + L-cysteine + tRNACys = AMP + diphosphate + L-Cysteinyl-tRNACys

Protein in Homo sapiens: studied in [Cruzen 1994, Chang 1979, Waterson 1974, Soma 2008, Akaike 2017]; gene cysS [Liu 2007]; CARS2 (Q9HA77) [Coughlin 2015]
Natural substrates and products in Homo sapiens: ATP + L-cysteine + tRNACys -> AMP + diphosphate + L-cysteinyl-tRNACys [Liu 2007, Coughlin 2015, Akaike 2017]
Substrates and products in Homo sapiens: ATP + L-cysteine + tRNACys -> AMP + diphosphate + L-cysteinyl-tRNACys [Cruzen 1994, Chang 1979, Waterson 1974]; ATP-diphosphate exchange [Chang 1979]; ATP + L-cysteine + tRNACys -> AMP + diphosphate + L-cysteinyl-tRNACys (a two-step process of amino acid activation as first step, and aminocylation as second step) [Liu 2007]
Cofactors in Homo sapiens: ATP [Liu 2007, Coughlin 2015, Akaike 2017]
Metals and ions in Homo sapiens: Mg2+ [Liu 2007]
KM in Homo sapiens: dependence of Km value on pH and temperature [Chang 1979]; 0.057 mM for ATP (ATP-diphosphate exchange, pH 5.12, 37°C) [Chang 1979]; 0.083 mM for ATP (ATP-diphosphate exchange, 17°C, pH 7.5) [Chang 1979]; 0.089 mM for ATP (ATP-diphosphate exchange, 19°C, pH 7.5) [Chang 1979]; 0.094 mM for ATP (ATP-diphosphate exchange, 21°C, pH 7.5) [Chang 1979]; 0.095 mM for ATP (ATP-diphosphate exchange, pH 5.6, 37°C) [Chang 1979]; 0.1 mM for ATP (ATP-diphosphate exchange, 23°C, pH 7.5) [Chang 1979]; 0.111 mM for ATP (ATP-diphosphate exchange, 25°C, pH 7.5) [Chang 1979]; 0.147 mM for ATP (ATP-diphosphate exchange, pH 6.04, 37°C) [Chang 1979]; 0.172 mM for ATP (ATP-diphosphate exchange, pH 6.53, 37°C) [Chang 1979]; Km for ATP and tRNA is similar in normal and cystinotic cells [Waterson 1974]; steady-state, single turnover, and multiple turnover kinetics of recombinant His-tagged wild-type full-length enzyme, and recombinant His-tagged wild-type deletion mutant, kinetic analysis of the two reaction steps, overview [Liu 2007]; 0.0009 mM for tRNACys (recombinant His-tagged wild-type full-length enzyme, amino acid activation step) [Liu 2007]; 0.0045 mM for tRNACys (recombinant His-tagged deletion mutant, amino acid activation step) [Liu 2007]; 0.0103 mM for L-cysteine (recombinant His-tagged deletion mutant, amino acid activation step) [Liu 2007]; 0.0203 mM for L-cysteine (recombinant His-tagged wild-type full-length enzyme, amino acid activation step) [Liu 2007]
kcat in Homo sapiens: 0.2 s-1 for tRNACys (recombinant His-tagged deletion mutant, amino acid activation step) [Liu 2007]; 2.3 s-1 for tRNACys (recombinant His-tagged wild-type full-length enzyme, amino acid activation step) [Liu 2007]; 10.3 s-1 for L-cysteine (recombinant His-tagged wild-type full-length enzyme, amino acid activation step) [Liu 2007]; 18.1 s-1 for L-cysteine (recombinant His-tagged deletion mutant, amino acid activation step) [Liu 2007]
Function in Homo sapiens: malfunction (mutations in isoform CARS2 result in a mitochondrial translational defect leading to mitochondrial epileptic encephalopathy) [Coughlin 2015]; metabolism (the enzyme plays a crucial role in endogenous cysteine hydropersulfide production and serves as the principal cysteine persulfide synthase in vivo) [Akaike 2017]
Localisation in Homo sapiens: mitochondrion [Coughlin 2015, Akaike 2017]
Source tissue in Homo sapiens: placenta [Chang 1979]; fibroblast (cultured) [Waterson 1974]; fibroblast (from patients with cystinosis) [Waterson 1974]; fibroblast [Coughlin 2015]
Variants in Homo sapiens: construction of a DELTAC mutant of the enzyme that terminates at V642, removing residues 643 to 748 from the full-length enzyme, the mutant enzymes shows increased activity in the first amino acid activation step and reduced activity in the second aminoacylation step compared to the wild-type full-length enzyme [Liu 2007]; E217del (the mutation leads to a severe epileptic encephalopathy and complex movement disorder) [Coughlin 2015]; P251L (the mutation leads to a severe epileptic encephalopathy and complex movement disorder) [Coughlin 2015]
Subunits in Homo sapiens: dimer (2 * 87000, recombinant His-tagged wild-type full-length enzyme, SDS-PAGE, 2 * 76000, recombinant His-tagged deletion mutant enzymes, SDS-PAGE) [Liu 2007]; human CysRS does not associate with the multi-synthetase complex, yet contains an eukaryotic-specific C-terminal extension that follows the tRNA anticodon-binding domain, the C-terminal extension is not involved in dimer formation, but is important for stable binding of tRNACys in the aminoacylation reaction step [Liu 2007]; x * 70000, SDS-PAGE [Akaike 2017]
Molecular weight in Homo sapiens: 76000 Da (2 * 87000, recombinant His-tagged wild-type full-length enzyme, SDS-PAGE, 2 * 76000, recombinant His-tagged deletion mutant enzymes, SDS-PAGE) [Liu 2007]; 87000 Da (2 * 87000, recombinant His-tagged wild-type full-length enzyme, SDS-PAGE, 2 * 76000, recombinant His-tagged deletion mutant enzymes, SDS-PAGE) [Liu 2007]
pH optimum in Homo sapiens: 7.4 [Chang 1979]
pH stability in Homo sapiens: 6-9 (37°C, in presence of 10% glycerol, stable for at least 15 min) [Chang 1979]
Thermal stability in Homo sapiens: 37 °C (pH 6-9, in presence of 10% glycerol, stable for at least 15 min) [Chang 1979]
Cloning in Homo sapiens: gene cysS, stable expression of C-terminally His-tagged wild-type and mutant enzymes in Escherichia coli [Liu 2007]
Purification in Homo sapiens: recombinant C-terminally His-tagged wild-type and mutant enzymes from Escherichia coli to homogeneity [Liu 2007]; Ni-NTA agarose column chromatography [Akaike 2017]
Application in Homo sapiens: medicine (in order to evaluate genetic associations between candidate genes involved in oxidative stress and multiple system atrophy (MSA) 119 Japanese patients with MSA and 123 controls are examined and single-nucleotide polymorphisms are genotyped. Results revealed genetic associations of cysteinyl-tRNA synthetase, solute carrier family 1A4, sequestosome 1, and eukaryotic translation initiation factor 4E-binding protein 1 with MSA) [Soma 2008]
Names used in Homo sapiens: CysRS [Liu 2007]; Cysteinyl-tRNA synthetase [Liu 2007, Soma 2008, Coughlin 2015, Akaike 2017]; CARS2 [Coughlin 2015]; cysteine-specific aminoacyl-tRNA synthetase [Coughlin 2015]; CARS1 (isoform) [Akaike 2017]

Protein in Paracoccus denitrificans: studied in [Burnell 1977a]
Substrates and products in Paracoccus denitrificans: ATP + 2-aminobutyric acid + tRNACys -> AMP + diphosphate + L-alpha-aminobutyryl-tRNACys [Burnell 1977a]; ATP + L-cysteine + tRNACys -> AMP + diphosphate + L-cysteinyl-tRNACys [Burnell 1977a]; ATP + selenocysteine + tRNACys -> AMP + diphosphate + selenocysteinyl-tRNACys [Burnell 1977a]; ATP-diphosphate exchange [Burnell 1977a]; selenocysteine can replace cysteine in ATP-diphosphate exchange [Burnell 1977a]; 2-aminobutyric acid can replace cysteine in ATP-diphosphate exchange [Burnell 1977a]
Metals and ions in Paracoccus denitrificans: Co2+ (13% of the efficiency of Mg2+ in activation of ATP-diphosphate exchange) [Burnell 1977a]; Mg2+ (required for ATP-diphosphate exchange) [Burnell 1977a]; Mg2+ (inhibited by free Mg2+) [Burnell 1977a]; Mg2+ (optimal Mg2+/ATP ratio is 2.5) [Burnell 1977a]; Zn2+ (6% of the efficiency of Mg2+ in activation of ATP-diphosphate exchange) [Burnell 1977a]
Activators (+) in Paracoccus denitrificans: methionine (stimulates) [Burnell 1977a]
Inhibitors (-) in Paracoccus denitrificans: 2-L-aminobutyric acid [Burnell 1977a]; 3'-AMP [Burnell 1977a]; 5'-AMP [Burnell 1977a]; ADP [Burnell 1977a]; ATP (free ATP inhibits) [Burnell 1977a]; cysteamine [Burnell 1977a]; D-cysteine [Burnell 1977a]; EDTA [Burnell 1977a]; glutathione [Burnell 1977a]; iodoacetamide [Burnell 1977a]; L-alanine [Burnell 1977a]; L-cysteic acid [Burnell 1977a]; L-homocysteine [Burnell 1977a]; L-selenocysteine [Burnell 1977a]; Mg2+ (free Mg2+ inhibits) [Burnell 1977a]; NaF (weak) [Burnell 1977a]; NEM [Burnell 1977a]; O-acetylserine [Burnell 1977a]; p-chloromercuribenzoate [Burnell 1977a]; phenylhydrazine (weak) [Burnell 1977a]; phosphate [Burnell 1977a]; S2- [Burnell 1977a]; Sulfhydryl group reagents [Burnell 1977a]
KM in Paracoccus denitrificans: 0.00159 mM for selenocysteine (ATP-diphosphate exchange) [Burnell 1977a]; 0.0125 mM for L-Cys (ATP-diphosphate exchange) [Burnell 1977a]; 0.3 mM for diphosphate (ATP-diphosphate exchange) [Burnell 1977a]; 1 mM for diphosphate (ATP-diphosphate exchange) [Burnell 1977a]; 1.33 mM for ATP (ATP-diphosphate exchange) [Burnell 1977a]; 10 mM for 2-aminobutyric acid (ATP-diphosphate exchange) [Burnell 1977a]
pH optimum in Paracoccus denitrificans: 7.5-8.5 [Burnell 1977a]

Protein in Rattus norvegicus: studied in [Pan 1976a, Pan 1976b]
Substrates and products in Rattus norvegicus: ATP + L-cysteine + tRNACys -> AMP + diphosphate + L-cysteinyl-tRNACys [Pan 1976a, Pan 1976b]
Metals and ions in Rattus norvegicus: Mg2+ (optimal concentration: 10 mM) [Pan 1976a]; Mg2+ (inhibition above 15 mM) [Pan 1976a]; Mg2+ (required for ATP-diphosphate exchange) [Pan 1976a]; Mg2+ (Km: 3.6 mM) [Pan 1976a]; Mn2+ (can partially replace Mg2+ in activation of cysteine, optimal concentration is 5 mM) [Pan 1976a]
Inhibitors (-) in Rattus norvegicus: 2'-deoxy-ATP [Pan 1976a]; ADP (noncompetitive) [Pan 1976a]; alpha,beta-CH2-ATP (competitive) [Pan 1976a]; AMP (noncompetitive) [Pan 1976a]; ATP (at high concentrations) [Pan 1976a]; Ba2+ (10 mM, 43% inhibition in presence of 10 mM Mg2+, no activation in absence of Mg2+) [Pan 1976a]; Ca2+ (10 mM, 28% inhibition in presence of 10 mM Mg2+, no activation in absence of Mg2+) [Pan 1976a]; Co2+ (10 mM, complete inhibition in presence of 10 mM Mg2+, no activation in absence of Mg2+) [Pan 1976a]; Cu2+ (10 mM, complete inhibition in presence of 10 mM Mg2+, no activation in absence of Mg2+) [Pan 1976a]; cysteamine (competitive) [Pan 1976a]; cysteine (at high concentrations) [Pan 1976a]; D-cysteine (weak, non-competitive) [Pan 1976a]; diphosphate (at high concentrations) [Pan 1976a]; GTP (noncompetitive) [Pan 1976a]; Hg2+ (10 mM, complete inhibition in presence of 10 mM Mg2+, no activation in absence of Mg2+) [Pan 1976a]; iodoacetamide (partially) [Pan 1976a]; L-homocysteine [Pan 1976a]; S-methyl-L-cysteine (competitive) [Pan 1976a]; Sodium tripolyphosphate [Pan 1976a]; Zn2+ (10 mM, complete inhibition in presence of 10 mM Mg2+, no activation in absence of Mg2+) [Pan 1976a]
KM in Rattus norvegicus: 0.03 mM for Cys [Pan 1976a]; 0.16 mM for diphosphate [Pan 1976a]; 1.8 mM for ATP [Pan 1976a]
Specific activity in Rattus norvegicus: 1.2 µmol/min/mg (enzyme form CRS-1) [Pan 1976b]; 3.29 µmol/min/mg (enzyme form CRS-2) [Pan 1976b]; 6.25 µmol/min/mg (enzyme form CRS-3) [Pan 1976b]
Source tissue in Rattus norvegicus: liver [Pan 1976a, Pan 1976b]
Subunits in Rattus norvegicus: dimer (2 * 120000, SDS-PAGE in presence of 2-mercaptoethanol, enzyme form CRS-2) [Pan 1976b]
Molecular weight in Rattus norvegicus: 120000 Da (2 * 120000, SDS-PAGE in presence of 2-mercaptoethanol, enzyme form CRS-2) [Pan 1976b]; 122000 Da (gel filtration, enzyme form, CRS-1) [Pan 1976b]; 127000 Da (sucrose density gradient centrifugation, enzyme form CRS-2) [Pan 1976b]; 230000-240000 Da (gel filtration, PAGE on gels of various porosities, enzyme form CRS-2) [Pan 1976b]; 270000-300000 Da (gel filtration, enzyme form CRS-3) [Pan 1976b]
pH optimum in Rattus norvegicus: 7.5 [Pan 1976a]
Storage in Rattus norvegicus: 4°C, 50% glycerol, 0.5 mM DTT, 3 mM L-cysteine [Pan 1976b]
Purification in Rattus norvegicus: multiple molecular forms: CRS-1, CRS-2, CRS-3 [Pan 1976b]

Protein in Methanosarcina mazei: studied in [Hauenstein 2008]
Substrates and products in Methanosarcina mazei: ATP + L-cysteine + tRNA1Cys -> AMP + diphosphate + L-cysteinyl-tRNA1Cys (substrate tRNA1Cys isoacceptor 1) [Hauenstein 2008]; ATP + L-cysteine + tRNA1CysA33U -> AMP + diphosphate + L-cysteinyl-tRNA1CysA33U (substrate tRNA1CysA33U isoacceptor 1, containing a A33U mutation) [Hauenstein 2008]; ATP + L-cysteine + tRNA2Cys -> AMP + diphosphate + L-cysteinyl-tRNA2Cys (substrate tRNA2Cys isoacceptor 2) [Hauenstein 2008]; ATP + L-cysteine + tRNA3Cys -> AMP + diphosphate + L-cysteinyl-tRNA3Cys (substrate tRNA3Cys isoacceptor 3) [Hauenstein 2008]; ATP + L-cysteine + tRNA3CysC20U/U21C/A44U/C46A/A47G -> AMP + diphosphate + L-cysteinyl-tRNA3CysC20U/U21C/A44U/C46A/A47G (substrate tRNA3CysC20U/U21C/A44U/C46A/A47G isoacceptor 3, containing a C20U/U21C/A44U/C46A/A47G mutation) [Hauenstein 2008]; ATP + L-cysteine + tRNA3CysC20U/U21C/A44U/C46A/A47G/G57A -> AMP + diphosphate + L-cysteinyl-tRNA3CysC20U/U21C/A44U/C46A/A47G/G57A (substrate tRNA3CysC20U/U21C/A44U/C46A/A47G/G57A isoacceptor 3, containing a C20U/U21C/A44U/C46A/A47G/G57A mutation) [Hauenstein 2008]; ATP + L-cysteine + tRNA3CysG57A -> AMP + diphosphate + L-cysteinyl-tRNA3CysG57A (substrate tRNA3CysG57A isoacceptor 3, containing a G57A mutation) [Hauenstein 2008]; ATP + L-cysteine + tRNA3CysU33A -> AMP + diphosphate + L-cysteinyl-tRNA3CysU33A (substrate tRNA3CysU33A isoacceptor 3, containing a U33A mutation) [Hauenstein 2008]; in Methanosarcina mazei Cys-tRNACys is synthesized through a canonical cysteinyl-tRNA synthetase (CysRS) as well as via phosphoseryl-tRNACys synthesized by phosphoseryl-tRNA synthetase and this misacylated intermediate is then converted to Cys-tRNACys by Sep-tRNA:Cys-tRNA synthase via a pyridoxal phosphate-dependent mechanism. The genome of Methanosarcina mazei also features three distinct tRNACys isoacceptors, further indicating the unusual and complex nature of Cys-tRNACys synthesis in this organism [Hauenstein 2008]
KM in Methanosarcina mazei: 0.08 mM for tRNA1Cys (value above, substrate tRNA1Cys isoacceptor 1) [Hauenstein 2008]; 0.09 mM for tRNA1CysA33U (value above, substrate tRNA1Cys isoacceptor 1, containing a A33U mutation) [Hauenstein 2008]; 0.09 mM for tRNA3CysC20U/U21C/A44U/C46A/A47G/G57A (value above, substrate tRNA3Cys isoacceptor 3, containing a C20U/U21C/A44U/C46A/A47G/G57A mutation) [Hauenstein 2008]; 0.11 mM for tRNA3CysC20U/U21C/A44U/C46A/A47G (value above, substrate tRNA3Cys isoacceptor 3, containing a C20U/U21C/A44U/C46A/A47G mutation) [Hauenstein 2008]; 0.12 mM for tRNA3CysG57A (value above, substrate tRNA3Cys isoacceptor 3, containing a G57A mutation) [Hauenstein 2008]; 0.13 mM for tRNA3CysU33A (value above, substrate tRNA3Cys isoacceptor 3, containing a U33A mutation) [Hauenstein 2008]; 0.14 mM for tRNA3Cys (value above, substrate tRNA3Cys isoacceptor 3) [Hauenstein 2008]; 0.16 mM for tRNA2Cys (value above, substrate tRNA2Cys isoacceptor 2) [Hauenstein 2008]
kcat in Methanosarcina mazei: 0.03 s-1 for tRNA3Cys (value above, substrate tRNA3Cys isoacceptor 3) [Hauenstein 2008]; 0.05 s-1 for tRNA3CysU33A (value above, substrate tRNA3Cys isoacceptor 3, containing a U33A mutation) [Hauenstein 2008]; 0.06 s-1 for tRNA2Cys (value above, substrate tRNA2Cys isoacceptor 2) [Hauenstein 2008]; 0.09 s-1 for tRNA3CysG57A (value above, substrate tRNA3Cys isoacceptor 3, containing a G57A mutation) [Hauenstein 2008]; 0.14 s-1 for tRNA3CysC20U/U21C/A44U/C46A/A47G (value above, substrate tRNA3Cys isoacceptor 3, containing a C20U/U21C/A44U/C46A/A47G mutation) [Hauenstein 2008]; 0.16 s-1 for tRNA1CysA33U (value above, substrate tRNA1Cys isoacceptor 1, containing a A33U mutation) [Hauenstein 2008]; 0.17 s-1 for tRNA1Cys (value above, substrate tRNA1Cys isoacceptor 1) [Hauenstein 2008]; 0.18 s-1 for tRNA3CysC20U/U21C/A44U/C46A/A47G/G57A (value above, substrate tRNA3Cys isoacceptor 3, containing a C20U/U21C/A44U/C46A/A47G/G57A mutation) [Hauenstein 2008]
Subunits in Methanosarcina mazei: dimer (gel filtration, 2 * 42324) [Hauenstein 2008]
Molecular weight in Methanosarcina mazei: 42320 Da (predicted from cDNA) [Hauenstein 2008]; 42324 Da (gel filtration, 2 * 42324) [Hauenstein 2008]
Cloning in Methanosarcina mazei: expressed as a His-tagged fusion protein in Escherichia coli [Hauenstein 2008]
Purification in Methanosarcina mazei: using Ni-NTA chromatographay [Hauenstein 2008]
Names used in Methanosarcina mazei: Cysteinyl-tRNA synthetase [Hauenstein 2008]

Protein in Vigna radiata var. radiata: studied in [Burnell 1979, Burnell 1977b, Shrift 1976]
Substrates and products in Vigna radiata var. radiata: ATP + 2-aminobutyric acid + tRNACys -> AMP + diphosphate + L-alpha-aminobutyryl-tRNACys [Burnell 1979, Burnell 1977b]; ATP + L-cysteine + tRNACys -> AMP + diphosphate + L-cysteinyl-tRNACys [Burnell 1979, Burnell 1977b, Shrift 1976]; ATP + selenocysteine + tRNACys -> AMP + diphosphate + selenocysteinyl-tRNACys [Burnell 1979, Burnell 1977b]; ATP-diphosphate exchange [Burnell 1979, Burnell 1977b]; selenocysteine can replace cysteine in ATP-diphosphate exchange [Burnell 1979, Burnell 1977b, Shrift 1976]; 2-aminobutyric acid can replace cysteine in ATP-diphosphate exchange [Burnell 1979, Burnell 1977b]
Metals and ions in Vigna radiata var. radiata: Ca2+ (15% of the efficiency of Mg2+ in activation of ATP-diphosphate exchange) [Burnell 1977b]; Mg2+ (required for ATP-diphosphate exchange) [Burnell 1977b]; Mg2+ (optimal Mg2+/ATP ratio is 2.5) [Burnell 1977b]; Mn2+ (9% of the efficiency of Mg2+ in activation of ATP-diphosphate exchange) [Burnell 1977b]
Inhibitors (-) in Vigna radiata var. radiata: ATP (free ATP inhibits) [Burnell 1977b]; D-cysteine [Burnell 1977b]; EDTA [Burnell 1977b]; glutathione (reduced) [Burnell 1977b]; NaN3 [Burnell 1977b]; NEM [Burnell 1977b]; O-acetylserine [Burnell 1977b]; p-chloromercuribenzoate [Burnell 1977b]; phenylhydrazine [Burnell 1977b]; S2- [Burnell 1977b]
KM in Vigna radiata var. radiata: 0.05 mM for selenocysteine (ATP-diphosphate exchange) [Burnell 1979, Burnell 1977b]; 0.062 mM for Cys (ATP-diphosphate exchange) [Burnell 1979, Burnell 1977b]; 10 mM for 2-aminobutyric acid (ATP-diphosphate exchange) [Burnell 1979, Burnell 1977b]; 1.15 mM for ATP (ATP-diphosphate exchanhge) [Burnell 1977b]
Subunits in Vigna radiata var. radiata: dimer (2 * 30000, SDS-PAGE + 8 M urea) [Shrift 1976]
Molecular weight in Vigna radiata var. radiata: 30000 Da (2 * 30000, SDS-PAGE + 8 M urea) [Shrift 1976]; 61000 Da (gel filtration) [Shrift 1976]
pH optimum in Vigna radiata var. radiata: 8 (ATP-diphosphate exchange) [Burnell 1977b]
pH range in Vigna radiata var. radiata: 7-9 (pH 7.0: about 30% of maximal activity, pH 9.0: about 50% of maximal activity, ATP-diphosphate exchange) [Burnell 1977b]

Protein in Oryctolagus cuniculus: studied in [Motorin 1998]
Natural substrates and products in Oryctolagus cuniculus: ATP + L-cysteine + tRNACys -> AMP + diphosphate + L-cysteinyl-tRNACys [Motorin 1998]
Cofactors in Oryctolagus cuniculus: ATP (dependent on, optimal concentration is 3 mM) [Motorin 1998]
Metals and ions in Oryctolagus cuniculus: KCl (required, optimal cocentration is 150 mM) [Motorin 1998]; Mg2+ (dependent on, optimal concentration is 5 mM) [Motorin 1998]
KM in Oryctolagus cuniculus: 0.011 mM for L-cysteine (pH 7.5, 25°C) [Motorin 1998]; 0.08 mM for tRNACys (pH 7.5, 25°C) [Motorin 1998]; 0.8 mM for ATP (pH 7.5, 25°C) [Motorin 1998]
Specific activity in Oryctolagus cuniculus: 0.22 µmol/min/mg (purified enzyme) [Motorin 1998]
Source tissue in Oryctolagus cuniculus: liver [Motorin 1998]
Subunits in Oryctolagus cuniculus: x * 92000, enzyme form I, SDS-PAGE, x * 86000, enzyme form II, SDS-PAGE [Motorin 1998]
Molecular weight in Oryctolagus cuniculus: 86000 Da (x * 92000, enzyme form I, SDS-PAGE, x * 86000, enzyme form II, SDS-PAGE) [Motorin 1998]; 92000 Da (x * 92000, enzyme form I, SDS-PAGE, x * 86000, enzyme form II, SDS-PAGE) [Motorin 1998]
pH optimum in Oryctolagus cuniculus: 7.5 (assay at) [Motorin 1998]
Temperature optimum in Oryctolagus cuniculus: 25 °C (assay at) [Motorin 1998]
Storage in Oryctolagus cuniculus: -20°C, 50% glycerol, 1 mM DTE, at least 6 months, no loss of activity [Motorin 1998]
Purification in Oryctolagus cuniculus: 8300fold from liver, 2 different forms, to homogeneity [Motorin 1998]
Names used in Oryctolagus cuniculus: CRS [Motorin 1998]; CysRS [Motorin 1998]; Cysteine translase [Motorin 1998]; Cysteine--tRNA ligase [Motorin 1998]; Cysteinyl-transfer ribonucleate synthetase [Motorin 1998]; Cysteinyl-transfer RNA synthetase [Motorin 1998]; Cysteinyl-tRNA synthetase [Motorin 1998]; Synthetase, cysteinyl-transfer ribonucleate [Motorin 1998]

Protein in Halobacterium sp.: studied in [Evilia 2006]
Natural substrates and products in Halobacterium sp.: ATP + L-cysteine + tRNACys -> AMP + diphosphate + L-cysteinyl-tRNACys [Evilia 2006]
Substrates and products in Halobacterium sp.: Halobacterium sp. contains an unusual peptide that is unique to several halophile archaeal CysRS, which catalyze attachment of cysteine to tRNACys to generate the essential cysteinyl-tRNACys required for protein synthesis, deletion of the peptide reduces the catalytic efficiency of aminoacylation by a factor of 100 that largely results from a defect in kcat, rather than the Km for tRNACys, the acidity of the peptide is not important for the kcat of tRNA aminoacylation [Evilia 2006]
Cofactors in Halobacterium sp.: ATP [Evilia 2006]
Metals and ions in Halobacterium sp.: Mg2+ [Evilia 2006]
Inhibitors (-) in Halobacterium sp.: 5'-O-[N-(L-cysteinyl)sulfamoyl] adenosine (i.e. Cys-AMS, a cysteinyl adenylate analogue) [Evilia 2006]
KM in Halobacterium sp.: 0.0012 mM for tRNACys (pH 7.5, 40°C, recombinant mutant D417A/E420A) [Evilia 2006]; 0.0013 mM for tRNACys (pH 7.5, 40°C, recombinant wild-type enzyme) [Evilia 2006]; 0.0017 mM for tRNACys (pH 7.5, 40°C, recombinant mutant D239A/D240A) [Evilia 2006]; 0.0023 mM for tRNACys (pH 7.5, 40°C, recombinant mutant D435A/D436A) [Evilia 2006]
kcat in Halobacterium sp.: 0.014 s-1 for tRNACys (pH 7.5, 40°C, recombinant mutant D417A/E420A) [Evilia 2006]; 0.03 s-1 for tRNACys (pH 7.5, 40°C, recombinant mutant D435A/D436A) [Evilia 2006]; 0.06 s-1 for tRNACys (pH 7.5, 40°C, recombinant mutant D239A/D240A) [Evilia 2006]; 0.11 s-1 for tRNACys (pH 7.5, 40°C, recombinant wild-type enzyme) [Evilia 2006]
Variants in Halobacterium sp.: D239A/D240A (site-directed mutagenesis, the mutant shows reduced activity compared to the wild-type enzyme) [Evilia 2006]; D417A/E420A (site-directed mutagenesis, the mutant shows reduced activity compared to the wild-type enzyme) [Evilia 2006]; D435A/D436A (site-directed mutagenesis, the mutant shows reduced activity compared to the wild-type enzyme) [Evilia 2006]; deletion of the halophilic-specific peptide reduces the catalytic efficiency of aminoacylation by a factor of 100 that largely results from a defect in kcat, rather than the Km for tRNACys, maintaining the peptide length but substituting acidic residues in the peptide with neutral or basic residues has no major deleterious effect, suggesting that the acidity of the peptide is not important for the kcat of tRNA aminoacylation, construction of point mutants and deletion mutants, e.g. deletion mutant DELTA193-212, overview [Evilia 2006]
pH optimum in Halobacterium sp.: 7.5 (assay at) [Evilia 2006]
Temperature optimum in Halobacterium sp.: 40 °C (assay at) [Evilia 2006]
Stability in Halobacterium sp.: instability of the enzyme without the halophilic-specific peptide [Evilia 2006]
Cloning in Halobacterium sp.: expression of His-tagged wild-type enzyme and halophilic-specific peptide mutant enzyme variants in Escherichia coli strain BL21(DE3) [Evilia 2006]
Purification in Halobacterium sp.: recombinant His-tagged wild-type enzyme and halophilic-specific peptide mutant enzyme variants from Escherichia coli strain BL21(DE3) [Evilia 2006]
Names used in Halobacterium sp.: CysRS [Evilia 2006]; Cysteinyl-tRNA synthetase [Evilia 2006]

Protein in Mycobacterium leprae: studied in [Ravishankar 2016]; cysS (P57990) [Mohana Parvatha Varddhini 2015]
Natural substrates and products in Mycobacterium leprae: ATP + L-cysteine + tRNACys -> AMP + diphosphate + L-cysteinyl-tRNACys [Ravishankar 2016, Mohana Parvatha Varddhini 2015]
Cofactors in Mycobacterium leprae: ATP [Ravishankar 2016, Mohana Parvatha Varddhini 2015]
Inhibitors (-) in Mycobacterium leprae: BTB13069 (i.e. 5-methyl-2,4-diphenyl-1,2,3,4,5,6-hexahydrobenzo[b]pyrimido[4,5h][1,6]naphthyridine-1,3,6-trione) [Mohana Parvatha Varddhini 2015]; CD10929 (i.e. 5-[5-(2,4-difluorophenyl)furan-2-yl]-1-(2,4-difluorophenyl)sulfonylpyrazole) [Mohana Parvatha Varddhini 2015]; CD12049 (i.e. N2-phenyl-5-(1,3-dibenzylhexahydropyrimidin-5-yl)-2H-1,2,3,4-tetraazole-2-carbox amide) [Mohana Parvatha Varddhini 2015]; clofazimine (i.e. N-5-bis(4-chlorophenyl)-3-propan-2-yliminophenazin-2-amine) [Mohana Parvatha Varddhini 2015]; dapsone (i.e. diaphenylsulfone) [Mohana Parvatha Varddhini 2015]; DSSH00248 (i.e. N1,N2-di[1-(2,3-dihydro-1,4-benzodioxin-6-yl)ethyl]phthalamide) [Mohana Parvatha Varddhini 2015]; HTS01959 (i.e. N-(2-hydroxy-1,3-dioxo-2,3-dihydro-1H-inden-2-yl)-9-oxo-9H-fluorene-4carboxamide) [Mohana Parvatha Varddhini 2015]; HTS08262 (i.e. [2-(2,3-dihydro-1-benzofuran-5-yl)-1,3-thiazol-4-yl] [4-(9H-fluoren-9-yl)piperazino] methanone) [Mohana Parvatha Varddhini 2015]; HTS11201 (i.e. 7-[(3,4-dichlorophenyl)methyl]-1,3-dimethyl-8-[2-(2-oxoindol-3-yl)hydrazinyl]purine-2,6-dione) [Mohana Parvatha Varddhini 2015]; HTS11989 (i.e. 1-[2-[3-(4-nitrophenyl)-1-phenyl-1H-pyrazol-4-yl]-5-(4-pyridinyl)-1,3,4-oxadiazole-3(2H)-yl]-1-ethanone) [Mohana Parvatha Varddhini 2015]; HTS12673 (i.e. 1-[3-(4-methoxyphenyl)-3,3a,4,5-tetrahydro-2H-benzo[g]indazol-2-yl]-2-{[5-(4-pyridinyl)-1,3,4-oxadiazol-2-yl] sulfanyl}-1-ethanone) [Mohana Parvatha Varddhini 2015]; NRB00567 (i.e. 1-(9,10-dioxoanthracen-1-yl)sulfanylanthracene-9,10-dione) [Mohana Parvatha Varddhini 2015]; NRB04869 (i.e. 7-(3-nitrophenyl)-6H,7H,8H-chromeno[3',4':5,6]pyrano[3,2-c]chromene-6,8-dione) [Mohana Parvatha Varddhini 2015]; PD00399 (i.e. 2-[[1-benzothiophen-3-ylmethyl-[(1,3-dioxoisoindol-2-yl)methyl]amino]methyl]isoindole-1,3-dione) [Mohana Parvatha Varddhini 2015]; RF00088 (i.e. 2-(5,7-dimethyl-4-oxochromen-3-yl)benzo[g]quinolone-4-carboxylic acid) [Mohana Parvatha Varddhini 2015]; rifampicin (i.e. (7S,9E,11S,12R,13S,14R,15R,16R,17S,18S,19E,21Z)-2,15,17,27,29-pentahydroxy-11-methoxy-3,7,12,14,16,18,22-heptamethyl-26-[(1E)-[(4-methylpiperazin-1-yl)imino]methyl]-6,23-dioxo-8,30-dioxa-24-azatetracyclo[23.3.1.14,7.05,28]triaconta-1(29),2,4,9,19,21,25,27-octaen-13-yl acetate) [Mohana Parvatha Varddhini 2015]; RJC02308 (i.e. 2-isoquinolin-3-yl-2-(1-nitro-9,10-dioxoanthracen-2-yl)acetonitrile) [Mohana Parvatha Varddhini 2015]
Names used in Mycobacterium leprae: CysRS [Ravishankar 2016, Mohana Parvatha Varddhini 2015]; cysteinyl tRNA synthetase [Ravishankar 2016, Mohana Parvatha Varddhini 2015]

Protein in Methanococcus maripaludis: cysS (Q9UWP2) (gene cysS, canonical enzyme form CysRS) [Stathopoulos 2001]
Natural substrates and products in Methanococcus maripaludis: ATP + L-cysteine + tRNACys -> AMP + diphosphate + L-cysteinyl-tRNACys (the canonical enzyme is not essential for viability of the archaeon Methanococcus maripaludis probably due to the dual-specific ProCys-tRNA synthetase) [Stathopoulos 2001]
Substrates and products in Methanococcus maripaludis: ATP + L-cysteine + tRNACys -> AMP + diphosphate + L-cysteinyl-tRNACys [Stathopoulos 2001]; the enzyme also performs the ATP-diphosphate exchange reaction [Stathopoulos 2001]
Cofactors in Methanococcus maripaludis: ATP [Stathopoulos 2001]
KM in Methanococcus maripaludis: 0.0097 mM for L-cysteine (recombinant wild-type enzyme, pH 7.0, 37°C) [Stathopoulos 2001]
kcat in Methanococcus maripaludis: 2.2 s-1 for L-cysteine (recombinant wild-type enzyme, pH 7.0, 37°C) [Stathopoulos 2001]
Variants in Methanococcus maripaludis: construction of a cysS gene disruption knockout mutant, which is viable under normal growth conditions [Stathopoulos 2001]
pH optimum in Methanococcus maripaludis: 7 (assay at) [Stathopoulos 2001]
Temperature optimum in Methanococcus maripaludis: 37 °C (assay at) [Stathopoulos 2001]
Cloning in Methanococcus maripaludis: overexpression of the wild-type enzyme in Escherichia coli BL21(DE3) as N-terminally HIs-tagged protein [Stathopoulos 2001]
Names used in Methanococcus maripaludis: CysRS [Stathopoulos 2001]; Cysteine translase [Stathopoulos 2001]; Cysteine--tRNA ligase [Stathopoulos 2001]; Cysteinyl-transfer ribonucleate synthetase [Stathopoulos 2001]; Cysteinyl-transfer RNA synthetase [Stathopoulos 2001]; Cysteinyl-tRNA synthetase [Stathopoulos 2001]; Synthetase, cysteinyl-transfer ribonucleate [Stathopoulos 2001]

References:
[Burnell 1977a] Burnell, J.N.; Whatley, F.R. Sulphur metabolism in Paracoccus denitrificans. Purification, properties and regulation of cysteinyl- and methionyl-tRNA synthetase (1977), Biochim. Biophys. Acta, 481, 266-278.
[Cruzen 1994] Cruzen, M.E.; Arfin, S.M. Nucleotide and deduced amino acid sequence of human cysteinyl-tRNA synthetase (1994), DNA Seq., 4, 243-248.
[Chang 1979] Chang, G.G.; Pan, F.; Deng, P.N.; Wu, B.Y. Kinetic studies on human cysteinyl-tRNA synthetase (1979), Int. J. Pept. Protein Res., 13, 267-273.
[Burnell 1979] Burnell, J.N.; Shrift, A. Cysteinyl-tRNA synthetase from Astragalus species (1979), Plant Physiol., 63, 1095-1097.
[Burnell 1977b] Burnell, J.N.; Shrift, A. Cysteinyl-tRNA synthetase from Phaseolus aureus. Purification and properties (1977), Plant Physiol., 60, 670-674.
[Shrift 1976] Shrift, A.; Bechard, D.; Harcup, C.; Fowden L. Utilization of selenocysteine by a cysteinyl-tRNA synthetase from Phaseolus aureus (1976), Plant Physiol., 58, 248-252.
[Pan 1976a] Pan, F.; Yu, T.C.; Duh, G.M.; Lee, H.H. Specificity and kinetic properties of the cysteinyl-tRNA synthetase from rat liver (1976), J. Chin. Biochem. Soc., 5, 45-56.
[Pan 1976b] Pan, F.; Lee, H.H.; Pai, S.H.; Yu, T.C.; Guoo, J.Y.; Duh, G.M. Multiple molecular forms of cysteinyl-tRNA synthetase from rat liver: Purification and subunit structure (1976), Biochim. Biophys. Acta, 452, 271-283.
[Waterson 1974] Waterson, J.R.; Winter, W.P.; Schmickel, R.D. Cysteine activation in cultures cystinotic cells (1974), J. Clin. Invest., 54, 182-187.
[Motorin 1998] Motorin, Y.; Waller, J.P. Purification and properties of cysteinyl-tRNA synthetase from rabbit liver (1998), Biochimie, 80, 579-590.
[Stathopoulos 2001] Stathopoulos, C.; Kim, W.; Li, T.; Anderson, I.; Deutsch, B.; Palioura, S.; Whitman, W.; Soll, D. Cysteinyl-tRNA synthetase is not essential for viability of the archaeon Methanococcus maripaludis (2001), Proc. Natl. Acad. Sci. USA, 98, 14292-14297.
[Evilia 2006] Evilia, C.; Hou, Y.M. Acquisition of an insertion peptide for efficient aminoacylation by a halophile tRNA synthetase (2006), Biochemistry, 45, 6835-6845.
[Liu 2007] Liu, C.; Gamper, H.; Shtivelband, S.; Hauenstein, S.; Perona, J.J.; Hou, Y.M. Kinetic quality control of anticodon recognition by a eukaryotic aminoacyl-tRNA synthetase (2007), J. Mol. Biol., 367, 1063-1078.
[Hauenstein 2008] Hauenstein, S.I.; Perona, J.J. Redundant synthesis of cysteinyl-tRNACys in Methanosarcina mazei (2008), J. Biol. Chem., 283, 22007-22017.
[Soma 2008] Soma, H.; Yabe, I.; Takei, A.; Fujiki, N.; Yanagihara, T.; Sasaki, H. Associations between multiple system atrophy and polymorphisms of SLC1A4, SQSTM1, and EIF4EBP1 genes (2008), Mov. Disord., 23, 1161-1167.
[Coughlin 2015] Coughlin, C.R.; Scharer, G.H.; Friederich, M.W.; Yu, H.C.; Geiger, E.A.; Creadon-Swindell, G.; Collins, A.E.; Vanlander, A.V.; Coster, R.V.; Powell, C.A.; Swanson, M.A.; Minczuk, M.; Van Hove, J.L.; Shaikh, T.H. Mutations in the mitochondrial cysteinyl-tRNA synthase gene, CARS2, lead to a severe epileptic encephalopathy and complex movement disorder (2015), J. Med. Genet., 52, 532-540 .
[Akaike 2017] Akaike, T.; Ida, T.; Wei, F.Y.; Nishida, M.; Kumagai, Y.; Alam, M.M.; Ihara, H.; Sawa, T.; Matsunaga, T.; Kasamatsu, S.; Nishimura, A.; Morita, M.; Tomizawa, K.; Nishimura, A.; Watanabe, S.; Inaba, K.; Shima, H.; Tanuma, N.; Jung, M.; Fujii, S.; Watanabe, Y.; Ohmuraya, M.; Nagy, P.; Feelisch, M.; Fukuto, Cysteinyl-tRNA synthetase governs cysteine polysulfidation and mitochondrial bioenergetics (2017), Nat. Commun., 8, 1177 .
[Ravishankar 2016] Ravishankar, S.; Ambady, A.; Swetha, R.G.; Anbarasu, A.; Ramaiah, S.; Sambandamurthy, V.K. Essentiality assessment of cysteinyl and lysyl-tRNA synthetases of Mycobacterium smegmatis (2016), PLoS ONE, 11, e0147188 .
[Mohana Parvatha Varddhini 2015] Mohana Parvatha Varddhini, S.; Sankaranarayanan, R.; Udayakumar, M.; Thamotharan, S. Identification of potential inhibitors of cysteinyl tRNA synthetase from Mycobacterium leprae TN strain through in silico virtual screening (2015), Res. J. Pharm. Biol. Chem. Sci., 6, 1737-1743 .